MNXR198068: bornane-2,6-dione hydrolase

Reaction: 2-[(1S)-2,2,3-Trimethyl-4-oxocyclopentyl]acetic acid (MNXM1372153) = 6-oxocamphor (MNXM741705) + H2O (WATER)
Mass and charge balanced.
Compounds:
- 2-[(1S)-2,2,3-Trimethyl-4-oxocyclopentyl]acetic acid (MNXM1372153; chebi:181383), C10H16O3, charge 0, SMILES CC1C(=O)C[C@@H](CC(=O)O)C1(C)C
- 6-oxocamphor (MNXM741705; metacycM:CPD-14304), C10H14O2, charge 0, SMILES CC1(C)[C@H]2CC(=O)[C@]1(C)C(=O)C2
- H2O (WATER; mnx:WATER), H2O, charge 0, SMILES [H]O[H]
EC numbers: 3.7.1.-; 3.7.1.18 (6-oxocamphor hydrolase)

The same reaction in each source database:
- KEGG R10051 (bornane-2,6-dione hydrolase): Bornane-2,6-dione + H2O <=> [(1S)-4-Hydroxy-2,2,3-trimethylcyclopent-3-enyl]acetate
- ModelSEED rxn23590 (6-oxocamphor hydrolase; RXN-13332.c): H2O + 6-oxocamphor = H+ + (1S)-alpha-campholonate (enol form)
- ModelSEED rxn39986 (bornane-2,6-dione hydrolase): H2O + 6-oxocamphor = H+ + [(1S)-4-Hydroxy-2,2,3-trimethylcyclopent-3-enyl]acetate
